MNXR123548: cis-delta15-3-oxo-C34:1-[acyl-carrier protein] reductase

Reaction: O-[S-(3R-hydroxy-15Z-tetratriacontenoylpantetheine)-4'-phosphoryl]-L-serine residue (MNXM11078) + NADP(+) (MNXM5) = O-[S-3-oxo-(15Z-tetratriacontenoylpantetheine)-4'-phosphoryl]-L-serine residue (MNXM11079) + H(+) (MNXM1) + NADPH (MNXM738702)
Mass and charge balanced.
Compounds:
- O-[S-(3R-hydroxy-15Z-tetratriacontenoylpantetheine)-4'-phosphoryl]-L-serine residue (MNXM11078; chebi:87874), C48H89N3O10PS*2, charge -1, SMILES [*]N[C@@H](COP(=O)([O-])OCC(C)(C)[C@@H](O)C(=O)NCCC(=O)NCCSC(=O)C[C@H](O)CCCCCCCCCCC/C=C\CCCCCCCCCCCCCCCCCC)C([*])=O
- NADP(+) (MNXM5; chebi:58349), C21H25N7O17P3, charge -3, SMILES NC(=O)C1=CC=C[N+]([C@@H]2O[C@H](COP(=O)([O-])OP(=O)([O-])OC[C@H]3O[C@@H](N4C=NC5=C4N=CN=C5N)[C@H](OP(=O)([O-])[O-])[C@@H]3O)[C@@H](O)[C@H]2O)=C1
- O-[S-3-oxo-(15Z-tetratriacontenoylpantetheine)-4'-phosphoryl]-L-serine residue (MNXM11079; chebi:87873), C48H87N3O10PS*2, charge -1, SMILES [*]N[C@@H](COP(=O)([O-])OCC(C)(C)[C@@H](O)C(=O)NCCC(=O)NCCSC(=O)CC(=O)CCCCCCCCCCC/C=C\CCCCCCCCCCCCCCCCCC)C([*])=O
- H(+) (MNXM1; mnx:PROTON), H, charge 1, SMILES [H+]
- NADPH (MNXM738702; chebi:57783), C21H26N7O17P3, charge -4, SMILES NC(=O)C1=CN([C@@H]2O[C@H](COP(=O)([O-])OP(=O)([O-])OC[C@H]3O[C@@H](N4C=NC5=C4N=CN=C5N)[C@H](OP(=O)([O-])[O-])[C@@H]3O)[C@@H](O)[C@H]2O)C=CC1
EC numbers: 1.1.1.100 (3-oxoacyl-[acyl-carrier-protein] reductase); 1.1.1.M9

The same reaction in each source database:
- MetaCyc RXN1G-358 (cis-delta15-3-oxo-C34:1-[acyl-carrier protein] reductase): a cis-delta15-3-hydroxyC34:1-[acp] + NADP+ <= a cis-delta15-3-oxo-C34:1-[acp] + NADPH + H+
- ModelSEED rxn26632 (cis-delta15-3-oxo-C34:1-[acyl-carrier protein] reductase; RXN1G-358.c): NADPH + H+ + a cis-delta15-3-oxo-C34:1-[acp] = NADP + a cis-delta15-3-hydroxyC34:1-[acp]
- ModelSEED rxn38612 (cis-delta15-3-oxo-C34:1-[acyl-carrier protein] reductase; RXN1G-358.d): NADPH + H+ + a cis-delta15-3-oxo-C34:1-[acp] = NADP + a cis-delta15-3-hydroxyC34:1-[acp]
- ModelSEED rxn38613 (cis-delta15-3-oxo-C34:1-[acyl-carrier protein] reductase; RXN1G-358.m): NADPH + H+ + a cis-delta15-3-oxo-C34:1-[acp] = NADP + a cis-delta15-3-hydroxyC34:1-[acp]
- ModelSEED rxn38614 (cis-delta15-3-oxo-C34:1-[acyl-carrier protein] reductase; RXN1G-358.n): NADPH + H+ + a cis-delta15-3-oxo-C34:1-[acp] = NADP + a cis-delta15-3-hydroxyC34:1-[acp]
